MNXR148158: 1-Phosphatidyl-1D-myo-inositol-4,5-bisphosphate inositoltrisphosphohydrolase

Reaction: 1D-myo-inositol 1,4,5-trisphosphate + H(+) + 1,2-Diacyl-sn-glycerol = Phosphatidylinositol-4,5-bisphosphate + H2O
Mass and charge balanced.
Compounds:
- 1D-myo-inositol 1,4,5-trisphosphate (MNXM1103971; chebi:203600), C6H9O15P3, charge -6, SMILES O=P([O-])([O-])O[C@@H]1[C@H](O)[C@H](O)[C@@H](OP(=O)([O-])[O-])[C@H](OP(=O)([O-])[O-])[C@H]1O
- H(+) (MNXM1; mnx:PROTON), H, charge 1, SMILES [H+]
- 1,2-Diacyl-sn-glycerol (MNXM738571; seedM:cpd11423), C5H6O5*2, charge 0, SMILES [*]C(=O)OCC(CO)OC([*])=O
- Phosphatidylinositol-4,5-bisphosphate (MNXM732420; seedM:cpd12582), C11H14O19P3*2, charge -5, SMILES [*]C(=O)OC[C@H](COP(=O)([O-])O[C@@H]1[C@H](O)[C@H](O)[C@@H](OP(=O)([O-])[O-])[C@H](OP(=O)([O-])[O-])[C@H]1O)OC([*])=O
- H2O (WATER; mnx:WATER), H2O, charge 0, SMILES [H]O[H]
EC numbers: 3.1.4.11 (phosphoinositide phospholipase C)

The same reaction in each source database:
- ModelSEED rxn06378 (1-Phosphatidyl-1D-myo-inositol-4,5-bisphosphate inositoltrisphosphohydrolase; 1-Phosphatidyl-1D-myo-inositol-4,5-bisphosphate; R03435; inositoltrisphosphohydrolase): H2O + Phosphatidylinositol-4,5-bisphosphate = H+ + Ins(1,4,5)P3 + 1,2-Diacyl-sn-glycerol
